MNXR201358: reaction in the MetaNetX namespace

Reaction: reduced [NADPH--hemoprotein reductase] + 6alpha-hydroxytyphasterol + O2 = oxidized [NADPH--hemoprotein reductase] + teasterone + 2 H2O
Not balanced or not checked.
Compounds:
- reduced [NADPH--hemoprotein reductase] (MNXM1090405; rheaG:11964)
- 6alpha-hydroxytyphasterol (MNXM147865; chebi:188495), C28H50O4, charge 0, SMILES CC(C)[C@H](C)[C@@H](O)[C@H](O)[C@@H](C)[C@H]1CC[C@H]2[C@@H]3C[C@H](O)[C@H]4C[C@H](O)CC[C@]4(C)[C@H]3CC[C@]12C
- O2 (MNXM735438; chebi:15379), O2, charge 0, SMILES O=O
- oxidized [NADPH--hemoprotein reductase] (MNXM1090406; rheaG:11965)
- teasterone (MNXM740746; chebi:26863), C28H48O4, charge 0, SMILES CC(C)[C@H](C)[C@@H](O)[C@H](O)[C@@H](C)[C@H]1CC[C@H]2[C@@H]3CC(=O)[C@H]4C[C@@H](O)CC[C@]4(C)[C@H]3CC[C@]12C
- H2O (WATER; mnx:WATER), H2O, charge 0, SMILES [H]O[H]

The same reaction in each source database:
- Rhea 69963: 6alpha-hydroxytyphasterol + reduced [NADPH--hemoprotein reductase] + O2 = teasterone + oxidized [NADPH--hemoprotein reductase] + 2 H2O + H(+)
